Possible Homo sapiens genes, matched automatically to the figure's text: ATF3, ERG, SP100, KDM5B, HDAC2, CITED2, MYC, SMAD4, BTG3, DKK1, BATF3, TAF4B, E2F1, TP73, PML, FOXO3, IRF3, NOTCH1, ETS2, ETS1, EPAS1, IRF1, JUN, IRF2, DACH1, REL, MT-CO2, RELA, SERPINB2, NAB2, FOXL2, EGR1, NFKBIZ, CEBPB, MEOX2, MAP10, CXCL3, CXCL2, NFKBIE, BMP2, ELF4, KLF2, RELB, AHR, NKRF

Caption: Pathway analysis of FBPA clustering on gene expression after direct irradiation. FBPA clusters 1 and 3 are shown here as networks generated by mapping genes using Agilent IDs and using the "grow" tool in IPA to identify potential transcriptional regulators upstream of genes in each cluster. Arrows indicate the direction of activity of a protein (empty node) interacting with the gene or gene product that is differentially expressed (colored node). Nodes are colored by log2 gene expression ratios in irradiated cells at 4 hours. On the scale bar, red indicates up-regulation and green, down-regulation of mRNA compared to sham-irradiated controls. Highlighted nodes indicate known transcriptional regulators involved in the radiation gene response in IMR-90 fibroblasts (violet outline) and potential new regulators of transcription (orange outline) suggested by the IPA analyses.
Paper: Time-series clustering of gene expression in irradiated and bystander fibroblasts: an application of FBPA clustering. Shanaz A Ghandhi, et al. BMC Genomics. 2011;12:2-2. PMC3022823, F7
Pathway figure: FBPA clustering on gene expression after direct irradiation
